MetaCyc pathway: cyclohexanol degradation

5 reactions in ModelSEED biochemistry, ordered through shared intermediates.

1. rxn01597 | cyclohexanol:NAD+ oxidoreductase | NADH + H+ + Cyclohexanone <=> NAD + Hexalin | EC 1.1.1.245, 1.1.1.90; dG'0 -1.0 +/- 1.5 kcal/mol (openTECR)
2. rxn01598 | Cyclohexanone,NADPH:oxygen oxidoreductase (6-hydroxylating 1,2-lactonizing) | NADPH + O2 + H+ + Cyclohexanone => H2O + NADP + 2-Oxepanone | EC 1.14.13.22
3. rxn02663 | epsilon-Caprolactone lactonohydrolase | H2O + 2-Oxepanone => H+ + 6-Hydroxyhexanoate | EC 3.1.1.-, 3.1.1.17
4. rxn03595 | 6-Hydroxyhexanoate:NAD oxidoreductase | NAD + 6-Hydroxyhexanoate <=> NADH + H+ + 6-Oxohexanoate | EC 1.1.1.258; dG'0 6.9 +/- 0.3 kcal/mol (eQuilibrator)
5. rxn03455 | 6-oxohexanoate:NADP oxidoreductase | H2O + NADP + 6-Oxohexanoate => NADPH + 2 H+ + Adipate | EC 1.2.1.4, 1.2.1.63; dG'0 -9.0 +/- 0.4 kcal/mol (eQuilibrator)

Classes: Alcohol Degradation; Degradation/Utilization/Assimilation